Organism: Homo sapiens

Steps (the source gives no order):

Step 1. IKKε (IKBKE) is ubiquitinated within the activated TLR4
Inputs: activated TLR4:TRIF:K63polyUb-TRAF3:K63polyUb-TANK:IKBKE [endosome membrane] + ubiquitin [cytosol]
Outputs: K63polyUb-IKBKE:K63polyUb-TANK:K63polyUb-TRAF3:TICAM1:TRAM:TLR4:LY96:LPS:CD14 [endosome membrane]
Pathogen-associated inflammatory signaling pathways result in activation of inhibitor of kappaB kinase epsilon (IKKε or IKBKE) and its close homolog TANK-binding kinase 1 (TBK1). Activated TBK1 and IKKε (IKBKE) induce type I interferon production and modulate nuclear factor kappa-B (NF-kappa-B) signaling (Fitzgerald KA et al., 2003; Hemmi H et al., 2004; Gatot JS et al., 2007). Both TBK1 and IKKε are regulated by K63-linked polyubiquitination on lysines 30 (K30) and 401 (K401) (Tu D et al., 2013; Zhou AY et al., 2013). Structural studies of TBK1 reveal a dimeric assembly which is mediated by several interfaces involving kinase domain (KD) at the N-terminus, a ubiquitin-like domain (ULD), and an alpha-helical scaffold dimerization domain (SDD) of TBK1 (Larabi A et al., 2013; Tu D et al., 2013). The ULD of TBK1 (and IKKε) is involved in the control of kinase activation, substrate presentation, and downstream signaling (Ikeda F et al., 2007; Tu D et al., 2013). Ubiquitination of TBK1 rearranges the N-terminal KD into an active conformation while maintaining the overall dimer conformation (Larabi A et al., 2013). The ubiquitination sites and dimer contacts are conserved in IKKε (IKBKE) suggesting that TBK1 and IKKε are regulated through similar activation mechanisms (Tu D et al., 2013; Zhou AY et al., 2013).
This Reactome event shows ubiquitination of IKKε (IKBKE) at K30 and K401 within the activated TLR4 complex.
Where:
  activated TLR4:TRIF:K63polyUb-TRAF3:K63polyUb-TANK:IKBKE = complex of IKBKE:IKBKE, K63pUb-TANK:K63pUb-TRAF3:TRIF:activated TLR4
  IKBKE:IKBKE = complex of 2 IKBKE
  K63pUb-TANK:K63pUb-TRAF3:TRIF:activated TLR4 = complex of 2 K63polyUb-TANK, K63polyUb-TRAF3:TRIF:activated TLR4
  K63polyUb-TANK: with ubiquitinylated lysine
  K63polyUb-TRAF3:TRIF:activated TLR4 = complex of TRIF:TRAM:TLR4:LY96:LPS:CD14, 2 K63polyUb-TRAF3
  TRIF:TRAM:TLR4:LY96:LPS:CD14 = complex of 2 TICAM1, TRAM:TLR4:LY96:LPS:CD14
  TRAM:TLR4:LY96:LPS:CD14 = complex of 2 MyrG-p-S16-TICAM2, TLR4:LY96:LPS:CD14
  MyrG-p-S16-TICAM2: with N-myristoylglycine at 2, O-phospho-L-serine at 16
  TLR4:LY96:LPS:CD14 = complex of 2 TLR4:LY96, 2 GPI-N345-CD14, 2 LPS
  TLR4:LY96 = complex of LY96, TLR4
  GPI-N345-CD14: with N-asparaginyl-glycosylphosphatidylinositolethanolamine at 345
  LPS = lipopolysaccharide
  K63polyUb-TRAF3: with ubiquitinylated lysine
  ubiquitin = any of RPS27A(1-76), UBA52(1-76), UBB(1-76), UBB(77-152), UBB(153-228), UBC(1-76), UBC(77-152), UBC(153-228), UBC(229-304), UBC(305-380), UBC(381-456), UBC(457-532), UBC(533-608), UBC(609-684)
  K63polyUb-IKBKE:K63polyUb-TANK:K63polyUb-TRAF3:TICAM1:TRAM:TLR4:LY96:LPS:CD14 = complex of K63polyUb-K30,K401-IKBKE homodimer, K63pUb-TANK:K63pUb-TRAF3:TRIF:activated TLR4
  K63polyUb-K30,K401-IKBKE homodimer = complex of 2 K63polyUb-K30,K401-IKBKE
  K63polyUb-K30,K401-IKBKE: with ubiquitinylated lysine at 30, ubiquitinylated lysine at 401
References, PMID: 23453969, 17599067, 17823124, 12692549, 15210742, 23453972, 10581243, 23453971
Follows, from another pathway: Recruitment of IKKε (IKBKE) to K63polyUb-TANK:K63polyUb-TRAF3:TRIF:activated TLR4

Step 2. OPTN binds TBK1 within the activated TLR4 complex
Inputs: activated TLR4:TRIF:K63polyUb-TRAF3:K63polyUb-TANK:TBK1 [endosome membrane] + OPTN [cytosol]
Outputs: OPTN:TBK1:K63polyUb-TANK:K63pUb-TRAF3:TICAM1:TRAM:TLR4:LY96:LPS:CD14 [plasma membrane]
Optineurin (OPTN), also known as FIP2, HYPL, FIP-2, TFIIIA-INTP, HIP7 or NRP, is a multifunctional adaptor protein involved in various cellular processes. It contains several domains, including coiled-coil1 (CC1) domain and coiled-coil2 domain (CC2), a leucine zipper domain, an LC3-interacting region, and an ubiquitin (Ub)-binding domain (UBD), consisting of a ubiquitin-binding region of ABIN proteins and NEMO (UBAN) motif and a zinc finger (ZF) domain. OPTN functions through its ability to bind polyubiquitinated proteins via its C-terminal UBD with a preference for M1- and K63-linked polyUb chains (Gleason CE et al., 2011; Nakazawa S et al., 2016; Li F et al., 2018). OPTN has been implicated in regulating various pathways including autophagy, vesicle trafficking, innate immune signaling pathways, cell survival, and cell death (reviewed in Markovinovic A et al., 2017; Slowicka K & van Loo G 2018; Toth RP & Atkin JD 2018; Outlioua A et al., 2018).
In innate immune signaling pathways, OPTN controls the activation of type I interferons (IFNs) by regulating the activity of the serine/threonine kinase TBK1 (Gleason CE et al., 2011; Munitic I et al., 2013; Meena NP et al., 2016; Pourcelot M et al., 2016; Markovinovic A et al., 2018; O’Loughlin T et al., 2020). TBK1 is activated through phosphorylation and K63-linked polyubiquitination downstream of pattern recognition receptors (PRRs) such as Toll-like receptor 3 (TLR3), TLR4, or RIG-I-like receptors including DDX58 and IFIH1 (Fitzgerald et al. 2003; McWhirter et al., 2004; Sharma et al., 2003; Solis et al., 2007). Activated TBK1, in turn, phosphorylates and activates transcription factors IRF3 and IRF7, which are essential for the induction of type I IFNs.
This Reactome event shows interaction between OPTN and TBK1 downstream of the TLR4 signaling complex.
Coimmunoprecipitation assays show association between on OPTN and TBK1 in human and mouse cells (Morton S et al., 2008; Mankouri J et al., 2010; Gleason CE et al., 2011; Li F et al., 2016). Structural and biochemical studies reveal that the N-terminal region of OPTN interacts with the C-terminal domain of TBK1 (Morton S et al., 2008; Meena NP et al., 2016; Li F et al., 2016, 2018) with micromolar affinity (Li F et al., 2016). Both constitutive (Mankouri J et al., 2010; Gleason CE et al., 2011; Richter B et al., 2016) and stimuli-induced (Pourcelot M et al., 2016; Meena NP et al., 2016) interactions between OPTN and TBK1 have been observed. The functional UBD of OPTN is required for OPTN-mediated regulation of the TBK1:IRF3 signaling axis in human and mouse cells (Mankouri J et al. 2010; Gleason CE et al. 2011; Munitic I et al. 2013; Genin P et al. 2015; Meena NP et al., 2016; Pourcelot M et al., 2016; Markovinovic A et al., 2018; O’Loughlin T et al., 2020). Further, phosphorylation of OPTN by TBK1 at S177, S473 or S513 enhances the polyUb-binding function of OPTN (Richter B et al., 2016; Li F et al., 2018). Notably, TBK1-mediated phosphorylation of OPTN at S473 has been shown to broaden the binding specificity of OPTN to other polyUb chains including K48-linked (Li F et al., 2018). Additionally, the expression of OPTN is regulated by NF-kappa-B signaling (Sudhakar C et al., 2009) and is enhanced upon activation of either TLR3 or DDX58 or upon stimulation with tumor necrosis factor alpha (TNFα) in various human epithelial cells (Sudhakar C et al., 2009; Mankouri J et al., 2010; O’Loughlin T et al., 2020). These data suggest that a microbial infection leads to NF-kappa-B-mediated upregulation of OPTN, which directly interacts with TBK1. The C-terminal UBD of OPTN binds polyubiquitinated TBK1 enhancing the regulatory function of OPTN.
The role of OPTN in type I IFN responses remains controversial. While OPTN facilitates type I IFN responses by promoting TBK1 activation, IRF3 phosphorylation, and IFNβ production (Gleason CE et al., 2011; Munitic I et al., 2013; Slowicka K et al., 2016; Meena NP et al., 2016; Pourcelot M et al., 2016; Markovinovic A et al., 2018; Bakshi S et al., 2017), it can also have a negative impact on the PRR-induced TBK1-IRF3 signaling pathway (Mankouri J et al., 2010; Munitic I et al., 2013; Genin P et al., 2015; O’Loughlin T et al., 2020; Fukushi M et al., 2023).
The subcellular localization of OPTN has an influence on type I IFN and NF-kappa-B signaling pathway activity (Pourcelot M et al., 2016; O’Loughlin T et al., 2020).
Taken together, these data suggest that OPTN binds TBK1 to control induction of type I IFNs in response to microbial infection downstream of PRRs. Further research is needed to fully understand the physiological consequences of the TBK1:OPTN interaction.
Where:
  activated TLR4:TRIF:K63polyUb-TRAF3:K63polyUb-TANK:TBK1 = complex of TBK1:TBK1, K63pUb-TANK:K63pUb-TRAF3:TRIF:activated TLR4
  TBK1:TBK1 = complex of 2 TBK1
  OPTN:TBK1:K63polyUb-TANK:K63pUb-TRAF3:TICAM1:TRAM:TLR4:LY96:LPS:CD14 = complex of activated TLR4:TRIF:K63polyUb-TRAF3:K63polyUb-TANK:TBK1, OPTN
References, PMID: 16846591, 32376785, 27086836, 27552911, 21862579, 27035970, 28456633, 27620379, 29394115, 20174559, 18307994, 30017954, 27538435, 19340308, 20161783, 24244017, 12692549, 14679297, 29755463, 29875767, 29692786, 28159912, 26677802, 25923723
Follows, from another pathway: Recruitment of TBK1 to K63polyUb-TANK:K63polyUb-TRAF3:TRIF:activated TLR4

Step 3. TBK1 is ubiquitinated within TBK1:K63polyUb-TANK:K63polyUb-TRAF3:TRIF:activated TLR4
Inputs: activated TLR4:TRIF:K63polyUb-TRAF3:K63polyUb-TANK:TBK1 [endosome membrane] + ubiquitin [cytosol]
Outputs: activated TLR4:TRIF:K63polyUb-TRAF3:K63polyUb-TANK:K63polyUb-TBK1 [endosome membrane]
Pathogen‑associated inflammatory signaling pathways result in activation of TANK‑binding kinase 1 (TBK1) and its close homolog inhibitor of kappaB kinase epsilon (IKKε , IKBKE). Activated TBK1 and IKKε (IKBKE) induce type I interferon production and modulate nuclear factor kappa‑B (NF‑kappa‑B) signaling (Fitzgerald KA et al., 2003; Hemmi H et al., 2004; Taft J et al., 2021; Wegner J et al., 2023). Structural studies of TBK1 reveal a dimeric assembly that is mediated by several interfaces involving an N-terminal kinase domain (KD), an ubiquitin‑like domain (ULD), and an alpha‑helical scaffold dimerization domain (SDD) of TBK1 (Larabi A et al., 2013; Tu D et al., 2013). The ULD of TBK1 (and IKBKE) is involved in the control of kinase activation, substrate presentation, and downstream signaling (Ikeda F et al., 2007; Tu D et al., 2013). TBK1 dimer is a subject to K63‑linked polyubiquitination on lysines 30 (K30) and 401 (K401) (Tu D et al., 2013). Activation of TBK1 rearranges the N-terminal KD into an active conformation while maintaining the overall dimer conformation (Larabi A et al., 2013). The E3 Ub ligases that ubiquitinate TBK1 at K30 and K401 in response to various stimuli are reviewed by Runde AP et al. (2022).
This Reactome reaction shows the ubiquitination of TBK1 at K30 and K401 within the activated TLR4 complex.
Where:
  activated TLR4:TRIF:K63polyUb-TRAF3:K63polyUb-TANK:K63polyUb-TBK1 = complex of K63polyUb-K30,K401-TBK1 homodimer, K63pUb-TANK:K63pUb-TRAF3:TRIF:activated TLR4
  K63polyUb-K30,K401-TBK1 homodimer = complex of 2 K63polyUb-K30,K401-TBK1
  K63polyUb-K30,K401-TBK1: with ubiquitinylated lysine at 30, ubiquitinylated lysine at 401
References, PMID: 34363755, 23453969, 17599067, 36936901, 17823124, 12692549, 15210742, 35395857, 23453972, 23453971
Follows, from another pathway: Recruitment of TBK1 to K63polyUb-TANK:K63polyUb-TRAF3:TRIF:activated TLR4

Participating genes (14): CD14, IKBKE, LY96, OPTN, RPS27A, TANK, TBK1, TICAM1, TICAM2, TLR4, TRAF3, UBA52, UBB, UBC

Name of the pathway: Regulation of TBK1, IKKε (IKBKE)-mediated activation of IRF3, IRF7
Reactome R-HSA-9824878

Parent pathway: Activation of IRF3, IRF7 mediated by TBK1, IKKε (IKBKE)

Production of type I IFN genes in response to Toll-like receptor 3 (TLR3) and TLR4 ligands is mediated by TANK-binding kinase 1 (TBK1) or I-kappa-B kinase epsilon (IKKε, IKBKE), which phosphorylate IFN regulatory factor 3 (IRF3) and IRF7. The activity of TBK1 and/or IRF3, IRF7 is regulated by multiple mechanisms including post-translational modifications, protein-protein interactions, and protein degradation (Zhao W et al., 2013; Runde AP et al., 2022).
This Reactome module describes regulation of TBK1, IKKε activity by K63-linked ubiquitination of TBK1 and IKKε, and TBK1 interaction with OPTN.
.
References, PMID: 23395611, 35395857